HERPUD1: pathway-derived functional interactions
Reactome functional interaction network. Organism: Homo sapiens.

HERPUD1 is acted on by [expression control] CEBPB.